MNXR205943: reaction in the MetaNetX namespace

Reaction: PMF (MNXM01) [side 1] + Leucyl-Leucyl-Tryptophan (MNXM1560658) [side 1] = PMF (MNXM01) [side 2] + Leucyl-Leucyl-Tryptophan (MNXM1560658) [side 2]
Mass and charge balanced. Transport between compartments.
Compounds:
- PMF (MNXM01; mnx:PMF), H, charge 1, SMILES [H+]
- Leucyl-Leucyl-Tryptophan (MNXM1560658; vmhM:leuleutrp), C23H34N4O4, charge 0, SMILES CC(C)CC(N)C(O)=NC(CC(C)C)C(O)=NC(CC1=CNC2=CC=CC=C12)C(=O)O

The same reaction in each source database:
- VMH LEULEUTRPt: h [extracellular] + Leucyl-Leucyl-Tryptophan [extracellular] => h [cytosol] + Leucyl-Leucyl-Tryptophan [cytosol]
